Organism: Homo sapiens
Source: UniProt tissue, tissue

Members (107):
ADAM23, AFF2, AKR1C3, ANP32A, ATN1, ATXN2, B3GNT4, BCL9L, BDNF, BMAL2, CACNA1C, CACNA1G, CACNA1H, CDH13, CELF4, CGNL1, CNTN3, CNTN4, CNTN5, CYP4X1, DAOA, DCDC2, DGKB, DMTF1, DNAJB6, DRD4, DSCAML1, ECEL1, ENC1, EZR, FILIP1, FTSJ1, GABBR2, GDNF, GPR22, GPR26, GPR61, GRIN2C, GRM3, HCN1, HCN4, HRH3, HSD17B6, HTR1B, HTR3A, HTR3B, IL1RAPL1, ITM2C, KALRN, KCNAB1
KCNB1, KCND2, KCND3, KCNH3, KCNK1, KCNK10, KCNK2, KCNMB4, KIAA0319, KIAA0513, KIF18B, KISS1R, LINGO1, LRRC4C, LY6H, MAPK8IP2, MCHR2, MIR9-1HG, MLC1, NGEF, NPBWR1, NPBWR2, NPY2R, NRCAM, PAFAH2, PAQR6, PATE2, PCDH11X, PCDH11Y, PORCN, PTK2B, QRFPR, RALGAPB, RASGRP1, RNF11, RXFP3, RYR3, SATB2, SHANK1, SHC3, SLC17A6, SLC17A7, SLC17A8, SLC7A3, SRR, SSX2IP, SYT17, SYT4, TAAR1, TAAR6
TAAR8, TDP1, TENM3, TMEFF2, UGP2, ZACN, ZNF423

Category: Amygdala